Class: catalytic receptor

Ligands:
1. Endogenous: FAM150B [ALKAL2] (agonist, activation; human; PMID 26418745)
2. Approved drug: alectinib (inhibitor, inhibition; pIC50 8.7; human; PMID 22225917)
3. Approved drug: brigatinib (inhibitor, inhibition; pKi 10.1; human; PMID 21502504)
4. Approved drug: brigatinib (inhibitor, inhibition; pIC50 9.2-9.4; human; PMID 21502504, 27144831)
5. Approved drug: ceritinib (inhibitor, inhibition, selective; pIC50 9.7; human; PMID 23742252)
6. Approved drug: crizotinib (inhibitor, inhibition; pIC50 9.0; human; PMID 21812414)
7. Approved drug: dirozalkib (inhibitor, inhibition; pIC50 8.8; human)
8. Approved drug: ensartinib (inhibitor, inhibition; pIC50 9.4; human; PMID 21613408)
9. Approved drug: envonalkib (inhibitor, inhibition; pIC50 8.7; human)
10. Approved drug: gilteritinib (inhibitor, inhibition; pIC50 9.3; human; PMID 27908881)
11. Approved drug: iruplinalkib (inhibitor, inhibition; pIC50 7.0-9.0; human)
12. Approved drug: lorlatinib (inhibitor, inhibition; pKi 9.1; human; PMID 24819116)
13. Approved drug: repotrectinib (inhibitor, inhibition; pIC50 9.0; human; IC50 for ALKG1202R is 1.2 nM.; PMID 30093503)
14. Approved drug: unecritinib (inhibitor, inhibition; pIC50 7.0; human)
15. AZD3463 (inhibitor, inhibition; pIC50 8.0; human)
16. CEP-37440 (inhibitor, inhibition; pIC50 8.5; human; PMID 27527804)
17. CPD-1224 (inhibitor, binding; pIC50 6.4; human; PROTAC degrader; PMID 37036171)
18. GSK-1838705A (inhibitor, inhibition; pIC50 9.3; human; PMID 19825801)
19. NVP-TAE684 (inhibitor, inhibition; pKd 9.0; human; PMID 22037378)
20. TL13-112 (inhibitor, inhibition; pIC50 9.2; human; PMID 29660984)
21. belizatinib (inhibitor, inhibition; pKd 9.4; human; PMID 22734674)
22. compound 15 [PMID: 24900237] (inhibitor, inhibition; pIC50 7.8; human; PMID 24900237)
23. compound 17 [PMID: 34176264] (inhibitor, inhibition; pIC50 7.9; human; PMID 34176264)
24. compound 25b [PMID: 22564207] (inhibitor, inhibition; pIC50 8.7; human; PMID 22564207)
25. compound 5g [PMID: 20483621] (inhibitor, inhibition; pIC50 8.0; human; PMID 20483621)
26. compound 5m [PMID: 20483621] (inhibitor, inhibition; pIC50 8.0; human; PMID 20483621)
27. compound 5n [PMID: 20483621] (inhibitor, inhibition; pIC50 8.0; human; PMID 20483621)
28. compound 8e [PMID: 24432909] (inhibitor, inhibition; pIC50 9.1; human; PMID 24432909)
29. ficonalkib (inhibitor, inhibition; pIC50 9.0; human)
30. neladalkib (inhibitor, inhibition; pIC50 9.0; human)
31. zotizalkib (inhibitor, inhibition; pIC50 8.9; human; PMID 34158340)
32. TRI-611 (binding; human; Molecular glue degrader)

Target: ALK receptor tyrosine kinase
Family: Type XIX RTKs: Leukocyte tyrosine kinase (LTK) receptor family
Genes: human ALK; mouse Alk; rat Alk